Mir702 (MGI:MGI:3629659)
Organism: Mus musculus
Type: Gene Ontology causal activity model

Annotated activities:
- Mir702 acts causally upstream of or within positive regulation of stem cell proliferation [direct assay: PMID 22925886]
- Mir702 acts causally upstream of or within negative regulation of gene expression (input Cdkn1a) [direct assay: PMID 22925886]